MNXR152925: O acetylhomoserine thiol lyase

Reaction: acetate + L-methionine = methanethiol + O Acetyl L homoserine
Not balanced or not checked.
Compounds:
- acetate (MNXM26; chebi:30089), C2H3O2, charge -1, SMILES CC(=O)[O-]
- L-methionine (MNXM738804; chebi:57844), C5H11NO2S, charge 0, SMILES CSCC[C@H]([NH3+])C(=O)[O-]
- methanethiol (MNXM652; chebi:16007), CH4S, charge 0, SMILES [H]SC([H])([H])[H]
- O Acetyl L homoserine (MNXM739518; biggM:achms)
EC numbers: 2.5.1.49 (O-acetylhomoserine aminocarboxypropyltransferase)

The same reaction in each source database:
- BiGG AHSERL (O acetylhomoserine thiol lyase): Acetate + H+ + L-Methionine = O Acetyl L homoserine C6H11NO4 + Methanethiol CH4S
